klhl40a (ZFIN:ZDB-GENE-050916-1)
Organism: Danio rerio
Type: Gene Ontology causal activity model

Annotated activities:
- klhl40a acts causally upstream of or within skeletal muscle fiber development [mutant phenotype: PMID 23746549]
- klhl40a acts causally upstream of or within swimming [genetic interaction: PMID 23746549]
- klhl40a acts causally upstream of or within muscle structure development [mutant phenotype: PMID 23746549]